Complex: Majin-Terb1-Terb2 complex
Organism: Mus musculus
Source: CORUM 5.0

Subunits:
- Majin
- Terb1
- Terb2